Organism: Pseudomonas aeruginosa PAO1
Location: Cytoplasmic
General function: regulation of transcription, DNA-templated
Specific function: sequence-specific DNA binding transcription factor activity

## Gene Ontology
Function: sequence-specific DNA binding transcription factor activity
Process: regulation of transcription, DNA-templated

Protein: probable transcriptional regulator (PA0877)